Pathway figure: Interaction of the severe acute respiratory syndrome-coronavirus-2 (SARS-CoV-2) virus with the renin-angiotensin system and phagocyte activation cascade
Paper: The role of renin-angiotensin system activated phagocytes in the SARS-CoV-2 coronavirus infection. Laszlo Göbölös, et al. J Vasc Surg. 2020 Dec 19  PMC7748976, Fig 1
Text mining of the figure suggests these Homo sapiens genes: TNF, ACE, ACE2

Caption: The interaction of the severe acute respiratory syndrome-coronavirus-2 (SARS-CoV-2) virus with the renin-angiotensin system and phagocyte activation cascade. ACE, Angiotensin-converting enzyme; ARDS, acute respiratory distress syndrome; AT(1-7), angiotensin (1-7); AT(1-9), angiotensin (1-9); AT1R, angiotensin II receptor type 1; AT2R, angiotensin II receptor type 2; CAMs, cellular adhesion molecules; COX, cyclooxygenase; IL, interleukin; MAS R, MAS-related G protein-coupled receptor; MCP, monocyte chemoattractant protein; NADPH, nicotinamide adenine dinucleotide phosphate; NFkB, nuclear factor kappa-light-chain-enhancer of activated B-cell signaling pathway; PLT, platelet; ROS, reactive oxygen species; TNF, tumor necrosis factor; TXA2, thromboxane A2.
